MNXR205495: reaction in the MetaNetX namespace

Reaction: NADH (MNXM10) + 3-Oxomyrist-5-Enoyl Coenzyme A (MNXM1560526) + H(+) (MNXM1) = (3S)-hydroxy-(5Z-tetradecenoyl)-CoA (MNXM1101919) + NAD(+) (MNXM8)
Mass and charge balanced.
Compounds:
- NADH (MNXM10; chebi:57945), C21H27N7O14P2, charge -2, SMILES NC(=O)C1=CN([C@@H]2O[C@H](COP(=O)([O-])OP(=O)([O-])OC[C@H]3O[C@@H](N4C=NC5=C4N=CN=C5N)[C@H](O)[C@@H]3O)[C@@H](O)[C@H]2O)C=CC1
- 3-Oxomyrist-5-Enoyl Coenzyme A (MNXM1560526; vmhM:M00885), C35H54N7O18P3S, charge -4, SMILES CCCCCCCCC=CCC(=O)CC(=O)SCCN=C([O-])CCN=C([O-])[C@H](O)C(C)(C)COP(=O)(O)OP(=O)(O)OC[C@H]1O[C@@H](N2C=NC3=C(N)N=CN=C32)[C@H](O)[C@@H]1OP(=O)([O-])[O-]
- H(+) (MNXM1; mnx:PROTON), H, charge 1, SMILES [H+]
- (3S)-hydroxy-(5Z-tetradecenoyl)-CoA (MNXM1101919; chebi:87705), C35H56N7O18P3S, charge -4, SMILES CCCCCCCC/C=C\C[C@H](O)CC(=O)SCCNC(=O)CCNC(=O)[C@H](O)C(C)(C)COP(=O)([O-])OP(=O)([O-])OC[C@H]1O[C@@H](N2C=NC3=C2N=CN=C3N)[C@H](O)[C@@H]1OP(=O)([O-])[O-]
- NAD(+) (MNXM8; chebi:57540), C21H26N7O14P2, charge -1, SMILES NC(=O)C1=CC=C[N+]([C@@H]2O[C@H](COP(=O)([O-])OP(=O)([O-])OC[C@H]3O[C@@H](N4C=NC5=C4N=CN=C5N)[C@H](O)[C@@H]3O)[C@@H](O)[C@H]2O)=C1

The same reaction in each source database:
- VMH HMR_3236: Nicotinamide adenine dinucleotide + Cis-(3S)-Hydroxytetradec-5-Enoyl Coenzyme A => h + Nicotinamide adenine dinucleotide - reduced + 3-Oxomyrist-5-Enoyl Coenzyme A
- VMH HMR_3352: Nicotinamide adenine dinucleotide + Cis-(3S)-Hydroxytetradec-5-Enoyl Coenzyme A => h + Nicotinamide adenine dinucleotide - reduced + 3-Oxomyrist-5-Enoyl Coenzyme A
